Possible mechanisms underlying the reinforcing and analgesic effects of alcohol exposure
Alcohol Interaction with Cocaine, Methamphetamine, Opioids, Nicotine, Cannabis, and γ-Hydroxybutyric Acid. Ashok K. Singh. Biomedicines. 2019 Mar;7(1):16. PMC6466217, F13

Possible mechanisms underlying the reinforcing and analgesic effects of alcohol exposure. (A) Acute alcohol exposure induces eOP release but inhibits Glu release from Gluergic neurons, resulting in suppression of GABAergic neurons. Downregulation of GABAergic neurons disinhibits DAergic neurons, resulting in an increase in DA release and ensuing reinforcement. Opioid exposure induces analgesia via cAMP/CREB signaling. (B) In addicted subjects consuming alcohol, OPergic, Gluergic and GABAergic neurons respond like the non-addicted subjects, but DAergic neurons and the analgesic pathway are less responsive. Cumulatively, addicted subjects drinking alcohol exhibited poor opioid-induced analgesia and euphoria. (C) Alcohol abstinence in addicted subjects result in hyperactivity of Gluergic but downregulation of GABAergic neurons, causing neuronal excitation and the withdrawal symptoms. Alcohol resumption restores opioid’s analgesic potency but to a lesser degree, but eOP release is restored.
